NLRP3 activation
Activation and Inhibition of the NLRP3 Inflammasome by RNA Viruses. S K Mohiuddin Choudhury, et al. J Inflamm Res. 2021;14:1145-1163. PMC8009543, F1

Model of NLRP3 activation. Signals 1 and 2 are both essential for NLRP3 activation. Regarding signal 1, the NF-κB pathway can be activated by TLRs, RLRs and TNF-α signaling, leading to pro-IL-1β and pro-IL-18 upregulation. Regarding signal 2, various PAMPs and DAMPs induce ASC assembly and caspase-1 maturation, which involves NLRP3 activation. In some cases, this is related to the presence of a high concentration of extracellular ATP and subsequent K+, Cl− efflux via P2X purinoceptor 7 (P2RX7) channels, pannexin-1 or CLIC channels. Additionally, nigericin, asbestos, and other particulates can induce lysosomal damage, releasing cathepsin B into the cytosol. Moreover, ROS can activate NLRP3 by inducing Ca2+ influx through transient receptor potential melastatin 2 (TRPM2) channels. The ALRs can interact with NLRP3 leading to pro-IL-1β and pro-IL-18 upregulation. Lastly, NLRP3 can bind to the dispersed trans-Golgi network (dTGN) via PI4P. Downstream of these processes, IL-1β and IL-18 are released.

Possible Homo sapiens genes, matched automatically to the figure's text: CAT, MYD88, MAVS, MFN2, TXNIP, NLRP3, IL1B
Possible Mus musculus genes, matched automatically to the figure's text: Cat, Myd88, Mavs, Mfn2, Txnip, Nlrp3
